coenzyme A biosynthesis II (eukaryotic)

Organisms with evidence: Homo sapiens, Saccharomyces cerevisiae, Arabidopsis thaliana
Source: PlantCyc 17.0

Identifier: PWY-7851
Pathway class: Coenzyme A Biosynthesis
Part of: superpathway of coenzyme A biosynthesis II (plants)
Linked pathways: (R)-4'-phosphopantothenate -> phosphopantothenate biosynthesis II -> phosphopantothenate biosynthesis I
Expected taxonomic range: Eukaryota
References: PMID 15893380, 16415216, 12860978, 12614618, 19915539, 9636153, 11856338, 15192104, 19915531

Summary:
General Background Coenzyme A (CoA) is a cofactor of ubiquitous occurrence in plants, bacteria, and animals needed in a large number of enzymatic reactions central to intermediary metabolism, including the oxidation of fatty acids, carbohydrates, and amino acids. Coenzyme A is the common acyl carrier in prokaryotic and eukaryotic cells required for a multitude of reactions for both biosynthetic and degradative pathways amongst others forming derivatives that are key intermediates in energy metabolism [PMID 16415216]. The biosynthesis of CoA is of equal importance with regard to its recognition as a target for antibacterial drug discovery and to the association of human neurodegenerative disorder with mutations in EC 2.7.1.33, pantothenate kinase [PMID 15893380]. About This Pathway The CoA biosynthesis precursor 3-methyl-2-oxobutanoate is an intermediate in the synthesis of L-valine (see L-valine biosynthesis). This compound is converted in two steps to (R)-pantoate, as shown in phosphopantothenate biosynthesis I. The latter is converted into (R)-4'-phosphopantothenate is two steps, involving a β-alanine ligase and a kinase. In most organsims the ligase acts before the kinase (EC 6.3.2.1, pantoate—β-alanine ligase (AMP-forming) followed by EC 2.7.1.33, pantothenate kinase, as described in phosphopantothenate biosynthesis I and phosphopantothenate biosynthesis II. However, in archaea the order is reversed, and EC 2.7.1.169, pantoate kinase acts before EC 6.3.2.36, 4-phosphopantoate—β-alanine ligase, as described in phosphopantothenate biosynthesis III (archaebacteria). The kinases are feedback inhibited by CoA itself, accounting for the primary regulatory mechanism of CoA biosynthesis. The addition of L-cysteine to (R)-4'-phosphopantothenate, resulting in the formation of (R)-4'-phosphopantothenoyl-L-cysteine (PPC), is followed by decarboxylation of PPC to 4'-phosphopantetheine. The ultimate reaction is catalyzed by EC 2.7.1.24, dephospho-CoA kinase, which converts 4'-phosphopantetheine to CoA. All enzymes of this pathway are essential for growth. The reactions in the biosynthetic route towards CoA are identical in most organisms, although there are differences in the functionality of the involved enzymes. In plants every step is catalyzed by single monofunctional enzymes, whereas in bacteria and mammals bifunctional enzymes are often employed [PMID 16415216]. About this pathway in yeast The conversion of (R)-4'-phosphopantothenoyl-L-cysteine to 4'-phosphopantetheine is catalyzed by EC 4.1.1.36, phosphopantothenoylcysteine decarboxylase. In Saccharomyces cerevisiae this is a unique heterotrimeric enzyme encoded by three genes, CAB3, SIS2 and VHS3 which although similar in structure are irreplaceable and fulfill distinctive essential functions in the protein complex. Two of the three genes, SIS2 and VHS3, are moonlighting proteins which are not only involved as PPCDC subunits in CoA biosynthesis but also known to be inhibitors/negative regulators of the serine/threonine protein phosphatase Ppz1 [PMID 9636153, 11856338, 15192104]. Hence, this enzyme complex stands as an example of cross-talks between metabolic and signaling pathways indicating the possibility of exerting regulatory influence from one pathway to another [PMID 19915531].

Reactions in order:
1. (R)-4'-phosphopantothenate + L-cysteine + ATP => H+ + (R)-4'-phosphopantothenoyl-L-cysteine + pyrophosphate + AMP (EC 6.3.2.51; RXN66-555)
   enzyme: phosphopantothenoylcysteine synthetase [Arabidopsis thaliana], encoded by ATCoaB (AT1G12350); evidence: PMID 12860978. Note: The cDNA encoding the phosphopantothenoylcysteine synthetase (PPC synthetase) was isolated from Arabidopsis thaliana and recombinantly expressed in E. coli. The molecular function was shown to add cysteine forming (R)-4'-phospho-N-pantothenoylcysteine (PPC). This reaction is thought to be a key reaction because it forms the peptide bond between 4-phosphopantothenate and cysteine introducing (after decarboxylation) the reactive cysteamine residue of coenzyme A. Like the mammalian enzyme, and unlike the bacterial enzyme, the plant enzyme uses ATP to drive the reaction.
2. H+ + (R)-4'-phosphopantothenoyl-L-cysteine => 4'-phosphopantetheine + CO2 (EC 4.1.1.36; P-PANTOCYSDECARB-RXN)
   enzyme: phosphopantothenoylcysteine decarboxylase [Arabidopsis thaliana], encoded by AtCoaC (AT3G18030); evidence: PMID 12860978, 12614618. Note: The cDNA encoding the phosphopantothenoylcysteine decarboxylase (PPCDC) was isolated from Arabidopsis thaliana and recombinantly expressed in E. coli. The molecular function was shown to liberate carbon dioxide forming 4'-phosphopantetheine. The enzyme has been crystallized and its reaction mechanism investigated.
   enzyme: phosphopantothenoylcysteine decarboxylase [Arabidopsis thaliana], encoded by AT1G48605
3. H+ + 4'-phosphopantetheine + ATP => 3'-dephospho-CoA + pyrophosphate (EC 2.7.7.3; PANTEPADENYLYLTRAN-RXN)
   enzyme: 4'-phosphopantetheine adenylyltransferase [Arabidopsis thaliana], encoded by AtCoaD (AT2G18250)
4. 3'-dephospho-CoA + ATP => coenzyme A + ADP + H+ (EC 2.7.1.24; DEPHOSPHOCOAKIN-RXN)
   enzyme: dephospho-CoA kinase [Chlamydomonas reinhardtii], encoded by Cre13.g586250
   enzyme: dephospho-CoA kinase [Arabidopsis thaliana], encoded by AtCoaE (AT2G27490)

Genes (6): ATCoaB, AtCoaC, AT1G48605, AtCoaD, Cre13.g586250, AtCoaE
